# Inward rectifier potassium channel 13 (gene KCNJ13, UniProt O60928, HMDBP08737, locus 2q37); also called Inward rectifier K(+) channel Kir7.1, Potassium channel, inwardly rectifying subfamily J member 13

Organism: Homo sapiens
Location: Membrane; Multi-pass membrane protein
General function: Involved in inward rectifier potassium channel activity
Specific function: Inward rectifier potassium channels are characterized by a greater tendency to allow potassium to flow into the cell rather than out of it. Their voltage dependence is regulated by the concentration of extracellular potassium; as external potassium is raised, the voltage range of the channel opening shifts to more positive voltages. The inward rectification is mainly due to the blockage of outward current by internal magnesium. KCNJ13 has a very low single channel conductance, low sensitivity to block by external barium and cesium, and no dependence of its inward rectification properties on the internal blocking particle magnesium
Domains: IRK (PF01007)

## Associated metabolites
Magnesium

## Gene Ontology
Component: membrane; cell part
Function: substrate-specific transmembrane transporter activity; inward rectifier potassium channel activity; voltage-gated potassium channel activity; potassium channel activity; cation channel activity; ion channel activity; ion transmembrane transporter activity; transmembrane transporter activity; transporter activity
Process: cation transport; ion transport; transport; establishment of localization; monovalent inorganic cation transport; potassium ion transport

## References
PMID 15489334, PMID 9738472, PMID 9620703, PMID 9878260, PMID 18179896